phosphatidylglycerol:membrane-derived-oligosaccharide-D-glucose glycerophosphotransferase
KEGG reaction R04511

Equation:
Phosphatidylglycerol + Membrane-derived-oligosaccharide D-glucose <=> 1,2-Diacyl-sn-glycerol + Membrane-derived-oligosaccharide 6-(glycerophospho)-D-glucose

Compounds:
  Phosphatidylglycerol (C00344, C8H13O10PR2)
  1,2-Diacyl-sn-glycerol (C00641, C5H6O5R2)
  Membrane-derived-oligosaccharide D-glucose (C04566)
  Membrane-derived-oligosaccharide 6-(glycerophospho)-D-glucose (C04809)

Substrate-product pairs:
  Phosphatidylglycerol / 1,2-Diacyl-sn-glycerol (RC00017)

Enzymes:
  phosphatidylglycerol---membrane-oligosaccharide glycerophosphotransferase (EC 2.7.8.20)

Comment:
  general reaction (see R05081)
